Relations of Homo sapiens alkyl sulfate in HumanCyc, through Pathway Commons
These relations were computed from reaction records, so a cited paper may support only one of the underlying steps.

alkyl sulfate is produced from 3'-phosphonato-5'-adenylyl sulfate(4-); alcohol.